Left side:
- all-trans-retinol: CHEBI:17336; formula C20H30O, charge 0; SMILES CC1=C(/C=C/C(C)=C/C=C/C(C)=C/CO)C(C)(C)CCC1
- O2 [dioxygen]: CHEBI:15379; formula O2, charge 0; SMILES O=O
- 2 x reduced [adrenodoxin]: GENERIC:9998; reactive part [2Fe-2S](1+) (CHEBI:33738)
- 2 x H(+) [hydron]: CHEBI:15378; formula H, charge 1; SMILES [H+]
Right side:
- all-trans-4-hydroxyretinol: CHEBI:132259; formula C20H30O2, charge 0; SMILES CC1=C(/C=C/C(C)=C/C=C/C(C)=C/CO)C(C)(C)CCC1O
- H2O [water]: CHEBI:15377; formula H2O, charge 0; SMILES O
- 2 x oxidized [adrenodoxin]: GENERIC:9999; reactive part [2Fe-2S](2+) (CHEBI:33737)
Reaction SMILES (left to right): CC1=C(/C=C/C(C)=C/C=C/C(C)=C/CO)C(C)(C)CCC1.S1[Fe]S[Fe+]1.S1[Fe]S[Fe+]1.O=O.[H+].[H+]>>CC1=C(/C=C/C(C)=C/C=C/C(C)=C/CO)C(C)(C)CCC1O.S1[Fe+]S[Fe+]1.S1[Fe+]S[Fe+]1.[H]O[H]
Status: approved, chemically balanced.

Enzymes curated in Swiss-Prot (1 proteins, 1 organisms):
- Homo sapiens (Human): CYP27C1, Cytochrome P450 27C1 (Q4G0S4; physiological direction left-to-right; experimental; PMID:27059013, PMID:28701464)

Literature: PMID:27059013, PMID:28701464

These participants make up RHEA:50300: all-trans-retinol + 2 reduced [adrenodoxin] + O2 + 2 H(+) = all-trans-4-hydroxyretinol + 2 oxidized [adrenodoxin] + H2O
